Candidate Homo sapiens genes, from OCR of the figure and alias matching: CFP

Caption: In animal models, the ventral hippocampus (vHipp) is one such brain region that has been shown to regulate dopamine signaling via a polysynaptic pathway from the nucleus accumbens (nAcc) to the ventral pallidum (VP), and ultimately to dopamine cells in the ventral tegmental area (VTA, ). Activation of the vHipp by the glutamate agonist NMDA, has been shown to activate dopamine neurons in the VTA, resulting in an increase in the number of spontaneously active cells and extracellular dopamine. Administration of a glutamate antagonists into the nAcc blocks the increase in dopamine population activity caused by vHipp activation, suggesting that the vHipp sends glutamatergic projections to the nAcc. The nAcc then sends inhibitory GABAergic projections to VP, and bicuculline (GABAA antagonist) injections into this brain region also block the increase in dopamine population activity induced by vHipp activation. Further, inactivation of the ventral pallidum by muscimol/baclofen increased dopamine population activity, suggesting that under normal conditions, the VP maintains an inhibitory influence over the VTA. Therefore, the vHipp can act through a multisynaptic pathway to regulate dopamine neuron population activity.
Paper: Cell-based therapies for the treatment of schizophrenia. Jennifer J. Donegan, et al. Brain Res. ;1655:262-269. PMC5474910, F1
Pathway figure: Cell-based therapies for the treatment of schizophrenia
